Inhibition of IRAK 1/4 alleviates colitis by inhibiting TLR 4/NFKB pathway and protecting the intestinal barrier
Inhibition of IRAK 1/4 alleviates colitis by inhibiting TLR 4/NF-κB pathway and protecting the intestinal barrier. Bo Yan, et al. Bosn J Basic Med Sci. 2022 Dec;22(6):872-881. PMC9589302, F6

Schematic showing the possible mechanism of an IRAK1/4 inhibitor in relieving colitis. In the intestine, normal intestinal flora are found in the intestinal lumen, the outermost layer of the intestinal mucus, the central layer of intestinal epithelial cells (the most critical barrier proteins such as TJS form a barrier between cells), and the innermost layer of the lamina, which are infused with various immune cells. After DSS induction, an inflammatory response is activated through the TLR4/NF-κB pathway, destroying the intestinal barrier, suppressing pathway activation, and maintaining barrier stability. Part of this diagram refers to Li C, Ai G, Wang Y, et al. doi:10.1016/j.phrs.2019.104603.

Text mining of the figure suggests these Homo sapiens genes: TLR4, IRAK1, IRAK4
